Published model iPP668: Cholesterol metabolism
Organism: an organism that the file does not name
5 reactions.
The model file names no subsystems; reactions are grouped by the subsystem or pathway that their identifiers have in BiGG, VMH, KEGG or MetaCyc, so a group may be only a fragment of its pathway.

reaction | equation | compartment | EC | gene rule | PMID
FRTT: Farnesyltranstransferase | frdp + ipdp → ggdp + ppi | cytoplasm | 2.5.1.29 | - | -
HMGCOAS: Hydroxymethylglutaryl CoA synthase | coa + h + hmgcoa ⇌ aacoa + accoa + h2o | cytoplasm | 2.3.3.10 | - | -
HMGCOASm: Hydroxymethylglutaryl CoA synthase  mitochondrial | coa + h + hmgcoa ⇌ aacoa + accoa + h2o | mitochondria | 2.3.3.10 | - | -
LNS14DM: Cytochrome P450 lanosterol 14 alpha demethylase  NADP | 2 h + lanost + 3 nadph + 3 o2 → 44mctr + for + 4 h2o + 3 nadp | cytoplasm | - | - | -
SQLEr: Squalene epoxidase  endoplasmic reticular  NADP | h + nadph + o2 + sql → Ssq23epx + h2o + nadp | endoplasmic reticulum | 1.14.13.132, 1.14.14.17, 1.14.99.7 | - | -